# S15 regulon

Organism: Vibrio vulnificus CMCP6
Source: RegPrecise 3
Regulator type: RNA regulatory element
Size: 1 genes in 1 operons
Method: comparative genomics reconstruction; positions are relative to the first gene's start codon

Regulated operons:
Operon rpsO
  Element: GTGTCGGCTGAATCA... at -62 (score 96.8)
  rpsO (VV1_1701): SSU ribosomal protein S15p (S13e)

Biological process: Ribosome biogenesis
Regulator family: RF00114
Regulog: S15 - Vibrionales
